Pathway figure: YoaI acts as a connector between two-component signaling systems, PhoR-PhoB and EnvZ-OmpR
Paper: Analysis of stress-induced small proteins in Escherichia coli reveals that YoaI mediates crosstalk between distinct signaling systems. Sangeevan Vellappan, et al. Sci Signal. 2025 Aug 26;18(901). PMC12416499, F9

Caption: (A) Small protein YoaI is transcriptionally activated by the PhoR-PhoB system, which is directly stimulated by phosphate starvation and indirectly stimulated by Mg2+ starvation. Under low-Mg2+ conditions, there is no significant change in yoaI transcription, and its expression is activated post-transcriptionally in a PhoQ-independent manner, leading to an increase in YoaI abundance. YoaI binds to the sensor kinase EnvZ and promotes signaling through the EnvZ-OmpR pathway. (B) Overexpression of YoaI causes a PhoQ-dependent growth defect that is independent of its action on EnvZ
